perfluoroundecanoic acid
Gallus gallus, Comparative Toxicogenomics Database, MeSH C586085

Perfluoroundecanoic acid results in decreased expression of mRNA:
- A2M, ABCC2, ABCC3, ABHD5, ABI3, ACAT1, ADH1C, ADK, AGT, AHSG, AKR1B1, ALB, ALDOB, AMBP, ANK2, ANKRD1, ANKRD22, ANKRD34C, ANKS3, AP1S3, APCDD1, APOA4, APOB, APOH, APOLD1, ARG2, ASPHD2, ASS1, AVBD8, AVBD9, BNIP3, BNIP3L, BORCS6, BST1, C11ORF96, C3, C4ORF33, C8B, CA4, CACNA1D, CCN3, CDH5, CDO1, CERCAM, CFH, CHIA, CHRDL1, CILP, CLEC3B, CMBL, CNTF, COLEC12, CPB2, CRELD2, CREM, CSDC2, CYB5A, CYP2C18, CYP4A11, CYP4V2, DCBLD1, DDO, DDT, DECR1, DENND5B, DKK3, DMBT1, DPT, DUSP3, ECI2, EDNRB, EEF1A2, EGLN3, ELOVL6, ENPP2, EREG, ERO1A, ETNPPL, F10, F2, F7, FABP1, FADS6, FAM110D, FAM46A, FAM81A, FBP1, FETUB, FGA, FGB, FGFBP2, FGG, FGL1, FGL2, FICD, FKBP1B, FNDC1, FTH1, GALNT5, GBE1, GC, GCHFR, GHR, GJB1, GLT8D1, GNMT, GRAP, GSTA3, GSTA4, GSTO1, GUSB, GYS2, HAS2, HBE1, HEBP1, HELZ2, HGD, HMGCS2, HPD, HPGD, HPS5, HPX, HSD3B7, IBSP, IFT80, IGFBP5, IL11RA, IL1RL1, IL20RA, ITIH2, ITIH3, JARID2, KCNE3, KCNK1, KCTD12B, KLF1, KNG1, LAMC2, LEAP2, LGALS3, LGI1, LL, LRRC17, LRRC73, LUM, LYZ, MAL2, MAT1A, MBL2, ME1 (PMID 23602845)
- METTL27, METTL7A, MGST1, MMP17, MPC1, MST1, MT2A, MT3, NAMPT, NAPEPLD, NELL2, NMRAL1, NQO2, NR0B1, NTNG1, OLFM1, ORM1, OSGIN1, OXCT1, P3H2, PCK1, PDZD7, PGM5, PHACTR1, PHOSPHO1, PLG, PPP1R17, PRNP, PROC, PRPS2, PSPH, PTN, QDPR, QNG1, RANBP3L, RARRES2, RASD1, RBP4, REG4, RETSAT, SCARI94, SCN4B, SDF4, SEBOX, SERPINA1, SERPINA10, SERPIND1, SGK2, SHPK, SIRT5, SLAMF1, SLC17A5, SLC25A29, SLC25A43, SLC25A47, SLC2A10, SLC38A4, SLC8A1, SLCO1A2, SNCB, SOD3, SORL1, SPINK5, SPP2, SULT1B1, SULT1D1, SYNM, TAPT1, TCF20, TF, TGM2, THPO, THRSP, TINAG, TM4SF4, TMEM14A, TMEM184B, TMEM243, TSPAN13, TTC7B, TTC8, UGT1A1, VIP, VNN1, VSIG1, VTN (PMID 23602845)

Perfluoroundecanoic acid results in increased expression of mRNA:
- ABCG2, ACSBG2, ADSS2, ALCAM, ALDH8A1, AMIGO2, AMOTL2, ANXA13, AOX1, APCDD1L, ARPP21, ASB9, ATP12A, B3GNT7, BATF3, BCL2, BDNF, BMP2, BMPER, CBLIF, CCDC88C, CCK, CCL4, CCNG1, CDKN1A, CH25H, CHGB, CHKA, CLDN5, COCH, COL17A1, COL4A2, CORO2A, CRHR2, CRYBA2, CXCL8, CYP8B1, DACT2, DGAT2, DIO2, DPP4, EDN1, EDN2, EIF5B, EMILIN2, EMP1, EPAS1, EPHA3, EXOC3L4, FABP4, FABP7, FAM169A, FAP, FGF19, FGF2, FGFBP1, FGG, FGGY, FKBP6, FST, GADD45G, GATM, GFRA1, GFRA2, GPA33, GPD1, GPR27, GSC, GUCY1A2, GULO, HS3ST1, HSD17B7, IFI6, IFIT5, IGFBP1, INHBA, ITGB6, JAG2, KCNK5, KLF2, KRT19, KRT20, LAG3, LGALS2, LHX2, LMCD1, LSAMP, LYPD6B, MAP1B, MDM2, MELTF, MMP7, MNR2, MSMB, MSX2, MTHFS, MX1, MYCN, MYH6, MYRFL, NBL1, ND4, NEFH, NEFL, NELL2, NKX6-1, OSTN, P3H2, PACS2, PCDH17, PDGFB, PDZK1IP1, PIWIL1, PODXL, PRAG1, PTPRC, RAMP3, RASL11B, RBM24, RIPOR2, RNF207, RRM2, RUNX1, S100B, SACS, SAMD9L, SCN5A, SCP2, SCX, SHANK2, SHISA2, SHROOM3, SIPA1L2, SLA, SLC16A9, SLC34A1, SLC34A2, SLC35F1, SLC51A, SPAM1, SPON2, TFF2, THBS1, TMEFF2, TMTC1, TNFRSF8, TNNC1, TPPP, TRIM63, UCHL1 (PMID 23602845)
- UNC5C, VIPR2, WNK2, WNT5A, WNT5B, ZNFX1 (PMID 23602845)
- CYP1A1, LBFABP (PMID 19595750)
- HMGCR (PMID 19617454)
